siroheme biosynthesis

Organism: Saccharomyces cerevisiae S288C
Source: YeastPathways SGD 22.5

Steps:
1. 2 S-adenosyl-L-methionine + uroporphyrinogen-III => 2 S-adenosyl-L-homocysteine + precorrin-2 + H+ (EC 2.1.1.107; RXN-13403)
   enzyme: uroporphyrinogen-III C-methyltransferase, encoded by MET1 (YKR069W); evidence: experimental, PMID 9003798
2. precorrin-2 + NAD+ => 2 H+ + sirohydrochlorin + NADH (EC 1.3.1.76; DIMETHUROPORDEHYDROG-RXN)
   enzyme: precorrin-2 dehydrogenase, encoded by MET8 (YBR213W); evidence: experimental, PMID 10051442
3. sirohydrochlorin + Fe2+ => siroheme + 2 H+ (EC 4.99.1.4; SIROHEME-FERROCHELAT-RXN)
   enzyme: sirohydrochlorin ferrochelatase, encoded by MET8 (YBR213W); evidence: experimental, PMID 10051442

Genes (2): MET1, MET8

Identifier: PWY-5194-1
Pathway class: Porphyrin Compound Biosynthesis
Part of: superpathway of heme and siroheme biosynthesis
Linked pathways: uroporphyrinogen-III -> tetrapyrrole biosynthesis
Evidence: experimental
References: PMID 10051442

Summary:
Sulfite and nitrite reductases catalyze the six-electron reduction of sulphite to sulfide and nitrite to ammonia, respectively, which are key enzymatic steps in the assimilation of sulfur and nitrogen into all life forms [PMID 8994874]. Siroheme, a modified cyclic tetrapyrrole, similar in structure to heme, chlorophyll and cobalamin, is used as a prosthetic group by sulfite and nitrite reductases [PMID 4583265]. Similar to many cyclic tetrapyrroles, siroheme coordinates with a metal in its central cavity. While siroheme and heme coordinate an iron atom, chlorophyll and cobalamin coordinate maganesium and cobalt, respectively.

Assimilatory sulfite reductases are found in bacteria, plants and fungi, but not in animals, while dissimilatory sulfite reductases are found in diverse sulfate-reducing eubacteria and some species of thermophilic archaebacteria [PMID 8994874]. Assimilatory nitrite reductases are also found in bacteria, plants, and fungi [PMID 8994874], but not in the yeast Saccharomyces cerevisiae. Thus, in S. cerevisiae siroheme is used exclusively in sulfite reductase.

The biologically important modified tetrapyrroles, such as siroheme, heme, chlorophyll and cobalamin share a common biosynthetic pathway up to the synthesis of the first macrocyclic intermediate uroporphyrinogen-III [PMID 2077690]. Siroheme is biosynthesized from uroporphyringoen-III in four enzymatic steps: two transmethylations, a dehydrogenation, and a ferrochelation [PMID 10051442]. In S. cerevisiae the two transmethylations are catalyzed by Met1p, a uroporphyrin III methyltransferase that requires S-adenosyl-L-methionine (AdoMet) as a methyl donor, and the dehydrogenation and ferrochelation reactions are catalyzed by the bifunctional enzyme Met8p [PMID 10051442, 9003798, 11980703]. In Escherichia coli K12 a single trifunctional enzyme, siroheme synthase (CysG), catalyzes all four siroheme biosynthetic reactions [PMID 7945210].
